# F-box and WD-40 domain protein 1/11
KEGG ortholog K03362
Symbol: FBXW1_11, BTRC, beta-TRCP

[Pathways]
* Oocyte meiosis (map04114)
* Ubiquitin mediated proteolysis (map04120)
* Cellular senescence (map04218)
* Wnt signaling pathway (map04310)
* Hedgehog signaling pathway (map04340)
* Hedgehog signaling pathway - fly (map04341)
* Hippo signaling pathway (map04390)
* Toll and Imd signaling pathway (map04624)
* Circadian rhythm (map04710)
* Shigellosis (map05131)
* Human immunodeficiency virus 1 infection (map05170)

[Diseases]
* Neurodevelopmental disorder with defects of ubiquitin-proteasome system (H02715)

[Functional classification]
* KEGG Orthology (KO) > Brite Hierarchies > Protein families: genetic information processing > Ubiquitin system
* KEGG Orthology (KO) > Brite Hierarchies > Protein families: genetic information processing > Chromosome and associated proteins
* Ubiquitin system > Ubiquitin ligases (E3) > Multi subunit type E3 > SCF complex > Target recognizing subunit (F-box)
* Chromosome and associated proteins > Eukaryotic type > Centrosome formation proteins > Centrosome duplication proteins > Regulators of centriole replication

[Genes in model organisms]
* Homo sapiens (human): FBXW11, BTRC
* Mus musculus (house mouse): Fbxw11, Btrc
* Drosophila melanogaster (fruit fly): slmb
* Caenorhabditis elegans (nematode): lin-23
* Rattus norvegicus (rat): Fbxw11, Btrc
* Danio rerio (zebrafish): fbxw11a, fbxw11b
* Schizosaccharomyces pombe (fission yeast): pof11

[References]
* Shirogane T et al. SCFbeta-TRCP controls clock-dependent transcription via casein kinase 1-dependent degradation of the mammalian period-1 (Per1) protein. J Biol Chem 280:26863-72 (2005) doi:10.1074/jbc.M502862200
* Suzuki H et al. Homodimer of two F-box proteins betaTrCP1 or betaTrCP2 binds to IkappaBalpha for signal-dependent ubiquitination. J Biol Chem 275:2877-84 (2000) doi:10.1074/jbc.275.4.2877
* Yaron A et al. Identification of the receptor component of the IkappaBalpha-ubiquitin ligase. Nature 396:590-4 (1998) PMID:9859996
* Koike J et al. Molecular cloning and genomic structure of the betaTRCP2 gene on chromosome 5q35.1. Biochem Biophys Res Commun 269:103-9 (2000) doi:10.1006/bbrc.2000.2241
